PRKCH (protein kinase C, eta)
Signalling relations curated in SPIKE. Organism: Homo sapiens.

Member of: PRKC (family)
Upstream: CREB1 activates (+) PRKCH by transcription regulation. CREB1 TF target genes [Sherman 2010, PMID 20864035]
Interacts with: CDK2 (IP) [PMID 16189514]; TSLIG1 (Y2H) [PMID 20936779]